Hypothetical model of insulin resistance development in response to nutrition overload
Redox implications in adipose tissue (dys)function—A new look at old acquaintances. Aleksandra Jankovic, et al. Redox Biol. 2015 Dec;6:19-32. PMC4511633, F3

Hypothetical model of insulin resistance development in response to nutrition overload. (A) Postprandially, adipocytes serve as sink for excess fatty acids, most of which is thereby stored in form of triacylglycerols. Storage of lipids requires marked uptake, conversion and oxidation of glucose molecules to build up the ATP pool (via glycolysis and OXPHOS), intermediates for fatty acid and glycerol synthesis (via glycolysis and TCA cycle), as well as reducing equivalents for biosynthetic processes (via glycolysis, TCA cycle and PPP). An increased level of serum insulin after a meal stimulates glucose uptake by adipocytes via GLUT4, while simultaneously showing a great anti-lipolytic effect. Glucose uptake further leads to draining of electron-driven energy from the fuel, and subsequently, results in an increase of reductive pressure within the cell. Enhanced ‘push force’ (NADH and FADH2) for the OXPHOS speeds up flux through the respiratory chain, and thus, increases ROS production. Leakage of the electrons from the complexes I and III of OXPHOS onto O2, generates O2•−, which is promptly converted to H2O2. This freely diffusible and notably reactive molecule, when produced in a controlled manner, may oxidize and thus regulate the activities of numerous enzymes (mainly by oxidizing their Cys residues in catalytic or regulatory sites). Due to this, H2O2 has long been known as an insulin-mimicking molecule, which amplifies insulin-triggered signaling through the cell. Besides this casually-based mitochondrial production, H2O2 is also generated in a strictly-controlled, intentional way by NOX4. These pathways of H2O2-productions are mutually interrelated, thus providing an optimal range of H2O2 within the cell. Also, there are some other mechanisms that prevent excessive production of ROS, such as AD and uncoupling that decreases the electrochemical gradient on the two sides of the inner mitochondrial membrane. However, in the case of nutritional overload (B), all of the above-described pathways are markedly up-regulated, leading to a significant increase in reductive pressure, and consequently, an increase in oxidative pressure as well. In these conditions, the cell protects itself from oxidative injures by increasing antioxidant mechanisms: antioxidants, antioxidant enzymes, uncoupling etc. (newly established oxidative-antioxidant balance). Up to here, no or few pathological events occur, and thus it is still legitimate to talk about cell function. However, this is ‘walking on a string’ and it is a question of when this up-regulated metabolism will cause slipping into pathology. (C) Namely, persistent nutritional overload, and consequent oxidative pressure, may easily and at any moment, exceed the antioxidant capacity of the cell. If this happen, oxidative injures begin to accumulate leading to irreversible damage of proteins and other biomolecules, and subsequently, signaling pathways (insulin resistance), organelles (mitochondria) and the cell in whole. Blockage of the insulin-signaling pathway in adipocytes removes the anti-lipolytic effect of insulin, leading to hydrolysis of triacylglycerols and enhanced outflow of fatty acids from WAT, which now have to deposit in the liver and muscle, and may induce insulin resistance on the systemic level. As for the arbitrary correlation between function and dysfunction, it is important to note that insulin resistance may be seen as function, not dysfunction, of adipocytes, because in this way the cells protect themselves from excessive uptake and metabolism of glucose, which drives ROS generation (the last line of defense in the cell).

Possible Homo sapiens genes, matched automatically to the figure's text: NOX4, INSR, IRS1
